Dactinomycin
Canis lupus familiaris, Comparative Toxicogenomics Database, MeSH D003609

Effects on cell and tissue processes:
- Dactinomycin results in increased negative regulation of RNA biosynthetic process, in Madin Darby Canine Kidney Cells (PMID 15728892)
